Impact of a mixed microbial challenge on cell cycle control in HIGK
The degree of microbiome complexity influences the epithelial response to infection. Jeffrey J Mans, et al. BMC Genomics. 2009;10:380-380. PMC2736203, Figure 2

Impact of a mixed microbial challenge on cell cycle control in HIGK. Transcriptional regulation of the KEGG cell cycle pathway modulated by infection with P. gingivalis alone (A) or a mixture of P. gingivalis and S. gordonii (B). Genes represented by red boxes indicate up-regulated transcript levels compared to uninfected controls, where as those genes depicted in blue represent down-regulated transcript levels.

Candidate Homo sapiens genes, from OCR of the figure and alias matching: ATR, OXT, ATM, PCNA
